One subsystem of iLF82_1304, a genome-scale metabolic model of Escherichia coli LF82: 14 reactions and 21 genes.

1. Fumarate reductase, EC 1.3.99.1
   2-Demethylmenaquinol 8 + Fumarate => 2-Demethylmenaquinone 8 + Succinate  (cytosol)
   Genes: frdD [LF82_0735] and frdC [LF82_0734] and frdB [LF82_0733] and frdA [LF82_0732]

2. Succinyl-CoA synthetase (ADP-forming), EC 6.2.1.5
   ATP + Coenzyme A + Succinate <=> ADP + Phosphate + Succinyl-CoA  (cytosol)
   Genes: sucC [LF82_2197] and sucD [LF82_2198]

3. Fumarase, EC 4.2.1.2
   Fumarate + H2O <=> L-Malate  (cytosol)
   Genes: fumA [LF82_0776] or fumC [LF82_0778]

4. Malate dehydrogenase, EC 1.1.1.37, 1.1.1.299
   L-Malate + Nicotinamide adenine dinucleotide <=> H+ + Nicotinamide adenine dinucleotide - reduced + Oxaloacetate  (cytosol)
   Genes: mdh [LF82_1284]

5. Citrate synthase, EC 2.3.3.16, 2.3.3.1, 2.3.3.3
   Acetyl-CoA + H2O + Oxaloacetate => Citrate + Coenzyme A + H+  (cytosol)
   Genes: gltA [LF82_0875]

6. Aconitase (half-reaction A, Citrate hydro-lyase), EC 4.2.1.3
   Citrate <=> Cis-Aconitate + H2O  (cytosol)
   Genes: acnB [LF82_0019] or acnA [LF82_0018]

7. Aconitase (half-reaction B, Isocitrate hydro-lyase), EC 4.2.1.3
   Cis-Aconitate + H2O <=> Isocitrate  (cytosol)
   Genes: acnB [LF82_0019] or acnA [LF82_0018]

8. Isocitrate dehydrogenase (NADP), EC 1.1.1.42
   Isocitrate + Nicotinamide adenine dinucleotide phosphate <=> 2-Oxoglutarate + CO2 + Nicotinamide adenine dinucleotide phosphate - reduced  (cytosol)
   Genes: icd [LF82_1086]

9. 2-Oxogluterate dehydrogenase, EC 1.2.1.52, 2.3.1.61, 1.8.1.4, 1.2.4.2
   2-Oxoglutarate + Coenzyme A + Nicotinamide adenine dinucleotide => CO2 + Nicotinamide adenine dinucleotide - reduced + Succinyl-CoA  (cytosol)
   Genes: lpd [LF82_1218] and sucA [LF82_2195] and sucB [LF82_2196]

10. Citrate lyase, EC 4.1.3.6
   Citrate => Acetate + Oxaloacetate  (cytosol)
   Genes: (citF [LF82_0310] and citE [LF82_0309] and citD [LF82_0308]) and citX [LF82_0313]

11. Malate oxidase, EC 1.1.5.4
   L-Malate + O2 <=> Hydrogen peroxide + Oxaloacetate  (cytosol)

12. Malate dehydrogenase (ubiquinone 8 as acceptor)
   L-Malate + Ubiquinone-8 => Oxaloacetate + Ubiquinol-8  (cytosol)
   Genes: mqo [LF82_1386]

13. Malate dehydrogenase (menaquinone 8 as acceptor)
   L-Malate + Menaquinone 8 => Menaquinol 8 + Oxaloacetate  (cytosol)
   Genes: mqo [LF82_1386]

14. Fumarate reductase
   Fumarate + Menaquinol 8 => Menaquinone 8 + Succinate  (cytosol)
   Genes: frdD [LF82_0735] and frdC [LF82_0734] and frdB [LF82_0733] and frdA [LF82_0732]

Subsystem: Citric Acid Cycle